RHEA:67732: uridylyl-uridylyl-ribonucleotide-RNA = a 3'-end uridylyl-2',3'-cyclophospho-uridine-RNA + a 5'-end dephospho-ribonucleoside-RNA

Left side:
- uridylyl-uridylyl-ribonucleotide-RNA: GENERIC:17334; reactive part a phosphouridine-phosphouridine-phosphoribonucleotide residue (CHEBI:173079)
Right side:
- a 3'-end uridylyl-2',3'-cyclophospho-uridine-RNA: GENERIC:17335; reactive part a 3'-end uridine-uridine 2',3'-cyclophosphate residue (CHEBI:173080)
- a 5'-end dephospho-ribonucleoside-RNA: GENERIC:13936; reactive part 5'-end 5'-dephospho ribonucleotide residue (CHEBI:138284)
Reaction SMILES (left to right): *O[C@H]1[C@@H](O)[C@H](*)O[C@@H]1COP(=O)([O-])O[C@H]1[C@@H](O)[C@H](N2C=CC(=O)NC2=O)O[C@@H]1COP(=O)([O-])O[C@H]1[C@@H](O)[C@H](N2C=CC(=O)NC2=O)O[C@@H]1COP(*)(=O)[O-]>>*P(=O)([O-])OC[C@H]1O[C@@H](N2C=CC(=O)NC2=O)[C@H](O)[C@@H]1OP(=O)([O-])OC[C@H]1O[C@@H](N2C=CC(=O)NC2=O)[C@@H]2OP(=O)([O-])O[C@@H]21.*O[C@H]1[C@@H](O)[C@H](*)O[C@@H]1CO
Status: approved, chemically balanced.
Specific form of: a ribonucleotidyl-ribonucleotide-RNA = a 3'-end 2',3'-cyclophospho-ribonucleotide-RNA + a 5'-end dephospho-ribonucleoside-RNA (RHEA:67796)

Enzymes curated in Swiss-Prot (45 proteins, 44 organisms):
- Equine arteritis virus (strain Bucyrus) (EAV): rep, Replicase polyprotein 1ab (P19811; experimental; PMID:19297500)
- Severe acute respiratory syndrome coronavirus (SARS-CoV): rep, Replicase polyprotein 1ab (P0C6X7; experimental; PMID:16828802)
- Severe acute respiratory syndrome coronavirus 2 (2019-nCoV) (SARS-CoV-2): rep, Replicase polyprotein 1ab (P0DTD1; experimental; PMID:33504779, PMID:33564093)
- Xenopus laevis (African clawed frog): endou-b, Poly(U)-specific endoribonuclease-B (B1WBB4; physiological direction left-to-right; by similarity); endou-a, Poly(U)-specific endoribonuclease-A (Q8JFY9; physiological direction left-to-right; experimental; PMID:12571235, PMID:15755742)
- Avian infectious bronchitis virus (strain Beaudette CK) (IBV): rep, Replicase polyprotein 1ab (P0C6Y2; by similarity)
- Avian infectious bronchitis virus (strain Beaudette) (IBV): rep, Replicase polyprotein 1ab (P0C6Y1; by similarity)
- Avian infectious bronchitis virus (strain M41) (IBV): rep, Replicase polyprotein 1ab (P0C6Y3; by similarity)
- Bat coronavirus 133/2005 (BtCoV) (BtCoV/133/2005): rep, Replicase polyprotein 1ab (P0C6W1; by similarity)
- Bat coronavirus 279/2005 (BtCoV) (BtCoV/279/2005): rep, Replicase polyprotein 1ab (P0C6V9; by similarity)
- Bat coronavirus 512/2005 (BtCoV) (BtCoV/512/2005): rep, Replicase polyprotein 1ab (P0C6W0; by similarity)
- Bat coronavirus HKU3 (BtCoV) (SARS-like coronavirus HKU3): rep, Replicase polyprotein 1ab (P0C6W2; by similarity)
- Bat coronavirus HKU4 (BtCoV) (BtCoV/HKU4/2004): rep, Replicase polyprotein 1ab (P0C6W3; by similarity)
- Bat coronavirus HKU5 (BtCoV) (BtCoV/HKU5/2004): rep, Replicase polyprotein 1ab (P0C6W4; by similarity)
- Bat coronavirus HKU9 (BtCoV) (BtCoV/HKU9): rep, Replicase polyprotein 1ab (P0C6W5; by similarity)
- Bat coronavirus Rp3/2004 (BtCoV/Rp3/2004) (SARS-like coronavirus Rp3): rep, Replicase polyprotein 1ab (P0C6W6; by similarity)
- Bovine coronavirus (strain 98TXSF-110-ENT) (BCoV-ENT) (BCV): rep, Replicase polyprotein 1ab (P0C6W7; by similarity)
- Bovine coronavirus (strain 98TXSF-110-LUN) (BCoV-LUN) (BCV): rep, Replicase polyprotein 1ab (P0C6W8; by similarity)
- Bovine coronavirus (strain Mebus) (BCoV) (BCV): rep, Replicase polyprotein 1ab (P0C6W9; by similarity)
- Bovine coronavirus (strain Quebec) (BCoV) (BCV): rep, Replicase polyprotein 1ab (P0C6X0; by similarity)
- Eidolon helvum bat coronavirus CMR704-P12 (Ei-BatCoV_C704): rep, Replicase polyprotein 1ab (A0A2Z4EVM4; by similarity)
- Feline coronavirus (strain FIPV WSU-79/1146) (FCoV): rep, Replicase polyprotein 1ab (Q98VG9; by similarity)
- Human coronavirus 229E (HCoV-229E): rep, Replicase polyprotein 1ab (P0C6X1; by similarity)
- Human coronavirus HKU1 (isolate N1) (HCoV-HKU1): rep, Replicase polyprotein 1ab (P0C6X2; by similarity)
- Human coronavirus HKU1 (isolate N2) (HCoV-HKU1): rep, Replicase polyprotein 1ab (P0C6X3; by similarity)
- Human coronavirus HKU1 (isolate N5) (HCoV-HKU1): rep, Replicase polyprotein 1ab (P0C6X4; by similarity)
- Human coronavirus NL63 (HCoV-NL63): rep, Replicase polyprotein 1ab (P0C6X5; by similarity)
- Human coronavirus OC43 (HCoV-OC43): rep, Replicase polyprotein 1ab (P0C6X6; by similarity)
- Lactate dehydrogenase elevating virus (strain C) (LDV): rep, Replicase polyprotein 1ab (Q06502; by similarity)
- Lactate dehydrogenase elevating virus (strain Plagemann) (LDV): rep, Replicase polyprotein 1ab (Q83017; by similarity)
- Middle East respiratory syndrome-related coronavirus (isolate United Kingdom/H123990006/2012) (MERS-CoV) (Betacoronavirus England 1): rep, Replicase polyprotein 1ab (K9N7C7; by similarity)
- Murine coronavirus (strain 2) (MHV-2) (Murine hepatitis virus): rep, Replicase polyprotein 1ab (P0C6X8; by similarity)
- Murine coronavirus (strain A59) (MHV-A59) (Murine hepatitis virus): rep, Replicase polyprotein 1ab (P0C6X9; by similarity)
- Murine coronavirus (strain JHM) (MHV-JHM) (Murine hepatitis virus): rep, Replicase polyprotein 1ab (P0C6Y0; by similarity)
- Pacific salmon nidovirus (PsNV): rep, Replicase polyprotein 1ab (A0AAE6IRP8; by similarity)
- Porcine epidemic diarrhea virus (strain CV777) (PEDV): rep, Replicase polyprotein 1ab (P0C6Y4; by similarity)
- Porcine reproductive and respiratory syndrome virus (PRRSV): Replicase polyprotein 1ab (A6YQT5; by similarity)
- Porcine reproductive and respiratory syndrome virus (isolate Pig/United States/SD 01-08/2001) (PRRSV): Replicase polyprotein 1ab (A0MD28; by similarity)
- Porcine reproductive and respiratory syndrome virus (strain 16244B) (PRRSV): rep, Replicase polyprotein 1ab (Q9YN02; by similarity)
- Porcine reproductive and respiratory syndrome virus (strain HB-1) (PRRSV): rep, Replicase polyprotein 1ab (Q8B912; by similarity)
- Porcine reproductive and respiratory syndrome virus (strain Lelystad) (PRRSV): rep, Replicase polyprotein 1ab (Q04561; by similarity)
- Porcine reproductive and respiratory syndrome virus (strain VR-2332) (PRRSV): rep, Replicase polyprotein 1ab (Q9WJB2; by similarity)
- Porcine transmissible gastroenteritis coronavirus (strain Purdue) (TGEV): rep, Replicase polyprotein 1ab (P0C6Y5; by similarity)
- Simian hemorrhagic fever virus (SHFV): rep, Replicase polyprotein 1ab (Q68772; by similarity)
- Xenopus tropicalis (Western clawed frog) (Silurana tropicalis): endou, Poly(U)-specific endoribonuclease (B1H3D5; physiological direction left-to-right; by similarity)

Literature: PMID:15755742, PMID:16828802, PMID:12571235, PMID:15304651, PMID:18045871, PMID:32198201
